Organism: Mus musculus
Source: PhosphoSitePlus regulatory sites

Modified sites with a known effect (1):
- T331 phosphorylation: AGLRIMItNKFGPRT | function: activity, induced | note: T312A reduced the stimulatory effect of ATP by 50%. | PMID 24224486

Protein: Slc24a4 (solute carrier family 24 (sodium/potassium/calcium exchanger), member 4)
Protein type: Membrane protein, integral; Membrane protein, multi-pass; Transporter; Transporter, SLC family
UniProt: Q8CGQ8
